Organism: Yersinia pestis bv. Antiqua (strain Antiqua)

Member: L-rhamnose mutarotase, gene rhaM (YPA_3959), UniProt Q1C0V2, EC 5.1.3.32
  alpha-L-rhamnose = beta-L-rhamnose [RHEA:25584]
  Location: Cytoplasm
  Function: Involved in the anomeric conversion of L-rhamnose.
  Evidence for the pathway: by sequence model

Pathway: L-rhamnose metabolism (carbohydrate metabolism) in Yersinia pestis bv. Antiqua (strain Antiqua).
